# serine/threonine-protein kinase RsbW (anti-sigma-B/F factor)
KEGG ortholog K04757
Symbol: rsbW
EC: 2.7.11.1

Functional classification:
KEGG Orthology (KO) > Brite Hierarchies > Protein families: metabolism > Protein kinases
KEGG Orthology (KO) > Brite Hierarchies > Protein families: genetic information processing > Transcription machinery
Enzymes > 2. Transferases > 2.7  Transferring phosphorus-containing groups > 2.7.11  Protein-serine/threonine kinases > 2.7.11.1  non-specific serine/threonine protein kinase
Protein kinases > Serine/threonine kinases: Other > Bacterial family
Transcription machinery > Prokaryotic type > Bacterial type > Other transcription-related factors > RNA polymerase-associated proteins

Genes in model organisms:
Bacillus subtilis subsp. subtilis 168: rsbW

Cross-references:
COG: COG2172
GO: 0016989

References:
Dufour A and Haldenwang WG. Interactions between a Bacillus subtilis anti-sigma factor (RsbW) and its antagonist (RsbV). J Bacteriol 176:1813-20 (1994) PMID:8144446
